# FruR regulon

Organism: Reinekea sp. MED297
Source: RegPrecise 3
Regulator type: Transcription factor
Regulation mode: repressor
Size: 4 genes in 2 operons
Method: comparative genomics reconstruction; positions are relative to the first gene's start codon

Regulated operons:
- fruR. Sites: ATACTGAAACGGTTCAGCAG at -197 (score 4.4); AAGCTGAATGCATTCAGCAA at -63 (score 4.5). Genes: fruR (MED297_11620): Fructose operon transcriptional regulator FruR, LacI family.
- fruB-fruK-fruA. Sites: TTGCTGAATGCATTCAGCTT at -175 (score 4.5); CTGCTGAACCGTTTCAGTAT at -41 (score 4.4). Genes: fruB (MED297_11615): Phosphoenolpyruvate-protein phosphotransferase of PTS system (EC 2.7.3.9) / Fructose-specific phosphocarrier protein HPr (EC 2.7.1.69) / PTS system, fructose-specific IIA component (EC 2.7.1.69); fruK (MED297_11610): 1-phosphofructokinase (EC 2.7.1.56); fruA (MED297_11605): PTS system, fructose-specific IIB component (EC 2.7.1.69) / PTS system, fructose-specific IIC component (EC 2.7.1.69).

Biological process: Fructose utilization
Effector: Fructose-1-phosphate; Fructose-1,6-diphosphate
Regulator family: LacI
Regulator locus tag: MED297_11620
Regulog: FruR - Oceanospirillales/Alteromonadales
